Curated chemical-gene interactions, Comparative Toxicogenomics Database
Organism: Rattus norvegicus

The compound results in decreased activity of protein:
- Slc9a1 (PMID 17552965)

Interactions in context:
- the compound inhibits the reaction [ferric nitrilotriacetate results in increased expression of COL1A1 protein] (PMID 11159895)
- the compound inhibits the reaction [iron(II)-ascorbic acid complex results in increased expression of COL1A1 protein] (PMID 11159895)

Compound: ethylisopropylamiloride (MeSH C039614)
